GTP:5-hydroxy-L-lysine O-phosphotransferase
KEGG reaction R03378

## Equation
GTP + L-Hydroxylysine <=> GDP + 5-Phosphooxy-L-lysine

## Compounds
GDP (C00035, C10H15N5O11P2)
GTP (C00044, C10H16N5O14P3)
5-Phosphooxy-L-lysine (C03366, C6H15N2O6P)
L-Hydroxylysine (C16741, C6H14N2O3)

## Substrate-product pairs
GDP / GTP (RC00002)
5-Phosphooxy-L-lysine / L-Hydroxylysine (RC00428)

## Pathways
Lysine degradation (map00310)
Metabolic pathways (map01100)

## Enzymes
hydroxylysine kinase (EC 2.7.1.81)

## Orthologs
hydroxylysine kinase (AGPHD1, K18201): human HYKK

## Cross-references
RHEA: 19052
